Organism: Haemophilus ducreyi (strain 35000HP / ATCC 700724)

Sub-pathway: L-seryl-tRNA(Sec) from L-serine and tRNA(Sec)
Step 1 of 1: Serine--tRNA ligase, gene serS (HD_1133), UniProt Q7VM65, EC 6.1.1.11
  tRNA(Ser) + L-serine + ATP = L-seryl-tRNA(Ser) + AMP + diphosphate + H(+) [RHEA:12292]
  tRNA(Sec) + L-serine + ATP = L-seryl-tRNA(Sec) + AMP + diphosphate + H(+) [RHEA:42580]
  Location: Cytoplasm
  Evidence for the pathway: by sequence model

Sub-pathway: selenocysteinyl-tRNA(Sec) from L-seryl-tRNA(Sec) (bacterial route)
Step 1 of 1: L-seryl-tRNA(Sec) selenium transferase, gene selA (HD_1994), UniProt Q7VKC2, EC 2.9.1.1
  L-seryl-tRNA(Sec) + selenophosphate + H(+) = L-selenocysteinyl-tRNA(Sec) + phosphate [RHEA:22728]
  Cofactors: pyridoxal 5'-phosphate
  Location: Cytoplasm
  Function: Converts seryl-tRNA(Sec) to selenocysteinyl-tRNA(Sec) required for selenoprotein biosynthesis.
  Evidence for the pathway: by sequence model

Pathway: selenocysteinyl-tRNA(Sec) biosynthesis (aminoacyl-trna biosynthesis) in Haemophilus ducreyi (strain 35000HP / ATCC 700724).
